Memory Loss
Key event 1941, AOP-Wiki

Level of organisation: Individual
Upstream events: Decrease of neuronal network function

Part of:
- A cholesterol/glucose dysmetabolism initiated Tau-driven AOP toward memory loss (AO) in sporadic Alzheimer's Disease with plausible MIE's plug-ins for environmental neurotoxicants (AOP 429, as adverse outcome)